MNXR155049: Carnitine acyltransferase II ((6Z,9Z,12Z,15Z)-hexadecatetrenoyl-CoA forming)

Reaction: (6Z,9Z,12Z,15Z)-hexadecatetraenoyl-CoA (C16:4) + (R)-carnitine = (6Z,9Z,12Z,15Z)-hexadecatetrenoyl-l-carnitine + CoA
Not balanced or not checked.
Compounds:
- (6Z,9Z,12Z,15Z)-hexadecatetraenoyl-CoA (C16:4) (MNXM1093117; biggM:hd691215coa)
- (R)-carnitine (MNXM1105737; chebi:16347), C7H15NO3, charge 0, SMILES C[N+](C)(C)C[C@H](O)CC(=O)[O-]
- (6Z,9Z,12Z,15Z)-hexadecatetrenoyl-l-carnitine (MNXM1093118; biggM:hd691215crn)
- CoA (MNXM727276; chebi:57287), C21H32N7O16P3S, charge -4, SMILES CC(C)(COP(=O)([O-])OP(=O)([O-])OC[C@H]1O[C@@H](N2C=NC3=C2N=CN=C3N)[C@H](O)[C@@H]1OP(=O)([O-])[O-])[C@@H](O)C(=O)NCCC(=O)NCCS

The same reaction in each source database:
- BiGG CAT21646Z9Z12Z15Z_m (Carnitine acyltransferase II ((6Z,9Z,12Z,15Z)-hexadecatetrenoyl-CoA forming)): L-Carnitine + (6Z,9Z,12Z,15Z)-hexadecatetraenoyl-CoA (C16:4) = Coenzyme A + (6Z,9Z,12Z,15Z)-hexadecatetrenoyl-l-carnitine
- BiGG CATC1646Z9Z12Z15Z_c (Carnitine acyltransferase (C16:4(6Z,9Z,12Z,15Z))): Coenzyme A + (6Z,9Z,12Z,15Z)-hexadecatetrenoyl-l-carnitine = L-Carnitine + (6Z,9Z,12Z,15Z)-hexadecatetraenoyl-CoA (C16:4)
